CYP19A1 polymorphisms associated with coronary artery disease and circulating sex hormone levels in a Chinese population
CYP19A1 polymorphisms associated with coronary artery disease and circulating sex hormone levels in a Chinese population. Yajie Meng, et al. Oncotarget. 2017 Nov 14;8(57):97101-97113. PMC5722548, F1

Hydroxysteroid dehydrogenases (HSD3B1 and HSD17B1), cytochrome P450 (CYP1A1, CYP1A2, CYP17A1, CYP19A1, and CYP1B1), catechol-O-methyltransferase (COMT), uridine diphospho-glucuronosyltransferase (UGT1A1), sulfotransferases (SULT1A1 and SULT1E1), and estrogen receptors (ER) alpha and beta.

Text mining of the figure suggests these Homo sapiens genes: CYP17A1, SULT1A1, HSD3B1, CYP19A1, CYP1A1, CYP1A2, COMT, CYP1B1, HSD17B1, UGT1A1, SULT1E1
